Reaction: sucrose + H(+) + ADP = ADP-alpha-D-glucose + beta-D-fructopyranose
Mass and charge balanced.
Compounds:
- sucrose (MNXM1104180; chebi:17992), C12H22O11, charge 0, SMILES OC[C@H]1O[C@@](CO)(O[C@H]2O[C@H](CO)[C@@H](O)[C@H](O)[C@H]2O)[C@@H](O)[C@@H]1O
- H(+) (MNXM1; mnx:PROTON), H, charge 1, SMILES [H+]
- ADP (MNXM40333; chebi:456216), C10H12N5O10P2, charge -3, SMILES NC1=NC=NC2=C1N=CN2[C@@H]1O[C@H](COP(=O)([O-])OP(=O)([O-])[O-])[C@@H](O)[C@H]1O
- ADP-alpha-D-glucose (MNXM1105977; chebi:57498), C16H23N5O15P2, charge -2, SMILES NC1=NC=NC2=C1N=CN2[C@@H]1O[C@H](COP(=O)([O-])OP(=O)([O-])O[C@H]2O[C@H](CO)[C@@H](O)[C@H](O)[C@H]2O)[C@@H](O)[C@H]1O
- beta-D-fructopyranose (MNXM43814; chebi:41005), C6H12O6, charge 0, SMILES OC[C@@]1(O)OC[C@@H](O)[C@@H](O)[C@@H]1O

The same reaction in each source database:
- ModelSEED: ADPglucose + beta-D-fructopyranose = ADP + Sucrose

Names: sucrose-UDP glucosyltransferase; NDP-glucose:D-fructose 2-alpha-D-glucosyltransferase; RXN-6222.c.metaexp.ADP_ADP-D-GLUCOSE_CPD-10726; UDPglucose-fructose glucosyltransferase; sucrose synthase; sucrose synthetase; sucrose-uridine diphosphate glucosyltransferase; uridine diphosphoglucose-fructose glucosyltransferase
EC numbers: 2.4.1.13 (sucrose synthase)
Source identifiers: ModelSEED rxn37264
MetaNetX MNXR182251
